Olfr645 (MGI:MGI:3030479)
Organism: Mus musculus
Type: Gene Ontology causal activity model

Annotated activities:
- Or51a24 acts causally upstream of or within G protein-coupled receptor signaling pathway [sequence alignment: PMID 14611657]
- Or51a24 acts causally upstream of or within sensory perception of smell [sequence alignment: PMID 14611657]
- Or51a24 has olfactory receptor activity [sequence alignment: PMID 14611657]
Other statements:
- Or51a24 (located in membrane) [sequence alignment: PMID 14611657]